Pathway figure: Oxidative Stress in Cancer Cell Metabolism
Paper: Oxidative Stress in Cancer Cell Metabolism. Saniya Arfin, et al. Antioxidants (Basel). 2021 May;10(5):642. PMC8143540, F2
Possible Homo sapiens genes, matched automatically to the figure's text: BAD, BAX, PTEN, MTOR, HIF1A, SRC, PDK1, SOD2
Possible Mus musculus genes, matched automatically to the figure's text: Bad, Bax, Pten, Mtor, Hif1a, Src, Pdk1, Sod2

Caption: ROS Drive Mitogenic Signaling Cascades. Increased ROS levels contribute to sustained cell survival and proliferation through many pathways including PI3K/AKT, MAPK/ERK1/2, and PKD. ROS also inactivate their downstream targets including Bad, Bax, Bim, Foxo, and PTEN and the JNK pathway.
